A drug

[Properties]
Formula: C13H19O5P. 2Na
Exact mass: 332.0765
Mol weight: 332.24

[Efficacy]
Sedative

[Pathways of the targets]
Neuroactive ligand-receptor interaction (hsa04080)
GABAergic synapse (hsa04727)

[Interactions]
Drug interaction

[Class]
Neuropsychiatric agent
DG01567  GABA-A receptor agonist
DG02030  Anesthetics
DG02027  General anesthetics

The drug described above: Fospropofol disodium (USAN)
KEGG drug D04257
Also called: Aquavan (TN); Lusedra (TN)

[Classification]
Anatomical Therapeutic Chemical (ATC) classification > N NERVOUS SYSTEM > N01 ANESTHETICS > N01A ANESTHETICS, GENERAL > N01AX Other general anesthetics > N01AX10 Propofol
Drug groups > Neuropsychiatric agent > DG01567  GABA-A receptor agonist > DG00797  Propofol
Drug groups > Neuropsychiatric agent > DG02030  Anesthetics > DG02027  General anesthetics > DG00797  Propofol
Target-based classification of drugs > Ion channels > Ligand-gated ion channels > GABA (ionotropic) > GABR
New drug approvals in the USA [br08319.html] > New molecular entities and new therapeutic biological products
New drug approvals in the USA, Europe and Japan [br08328.html] > Approval dates by FDA, EMA and PMDA
Prodrugs [br08324.html]

[Comment]
Active form of prodrug: Propofol
ATC code: N01AX10
Chemical structure group: DG00797
Product (DG00797): D00549<JP/US>

[Cross-references]
CAS: 258516-87-9
PubChem: 47206198
LigandBox: D04257
